a 1,2-diacyl-sn-glycero-3-phosphoethanolamine(in) + ATP + H2O = a 1,2-diacyl-sn-glycero-3-phosphoethanolamine(out) + ADP + phosphate + H(+)
Rhea reaction RHEA:36439

Left side:
- a 1,2-diacyl-sn-glycero-3-phosphoethanolamine [1,2-diacyl-sn-glycero-3-phosphoethanolamine zwitterion] (inside): CHEBI:64612; formula C7H12NO8PR2, charge 0; SMILES [1*]C(=O)OC[C@H](COP(=O)([O-])OCC[NH3+])OC([2*])=O
- ATP [ATP(4−)]: CHEBI:30616; formula C10H12N5O13P3, charge -4; SMILES Nc1ncnc2c1ncn2[C@@H]1O[C@H](COP(=O)([O-])OP(=O)([O-])OP(=O)([O-])[O-])[C@@H](O)[C@H]1O
- H2O [water]: CHEBI:15377; formula H2O, charge 0; SMILES O
Right side:
- a 1,2-diacyl-sn-glycero-3-phosphoethanolamine [1,2-diacyl-sn-glycero-3-phosphoethanolamine zwitterion] (outside): CHEBI:64612; formula C7H12NO8PR2, charge 0; SMILES [1*]C(=O)OC[C@H](COP(=O)([O-])OCC[NH3+])OC([2*])=O
- ADP [ADP(3−)]: CHEBI:456216; formula C10H12N5O10P2, charge -3; SMILES Nc1ncnc2c1ncn2[C@@H]1O[C@H](COP(=O)([O-])OP(=O)([O-])[O-])[C@@H](O)[C@H]1O
- phosphate [hydrogenphosphate]: CHEBI:43474; formula HO4P, charge -2; SMILES O=P([O-])([O-])O
- H(+) [hydron]: CHEBI:15378; formula H, charge 1; SMILES [H+]
Reaction SMILES (left to right): [1*]C(=O)OC[C@H](COP(=O)([O-])OCC[NH3+])OC([2*])=O.NC1=NC=NC2=C1N=CN2[C@@H]1O[C@H](COP(=O)([O-])OP(=O)([O-])OP(=O)([O-])[O-])[C@@H](O)[C@H]1O.[H]O[H]>>[1*]C(=O)OC[C@H](COP(=O)([O-])OCC[NH3+])OC([2*])=O.NC1=NC=NC2=C1N=CN2[C@@H]1O[C@H](COP(=O)([O-])OP(=O)([O-])[O-])[C@@H](O)[C@H]1O.O=P([O-])([O-])O.[H+]
Status: approved, transport across a membrane, chemically balanced.
Specific form of: a glycerophospholipid(in) + ATP + H2O = a glycerophospholipid(out) + ADP + phosphate + H(+) (RHEA:63320)

Enzymes curated in Swiss-Prot (13 proteins, 6 organisms):
- Bos taurus (Bovine): ATP8A2, Phospholipid-transporting ATPase IB (C7EXK4; physiological direction left-to-right; experimental; PMID:24706822)
- Homo sapiens (Human): ABCB1, ATP-dependent translocase ABCB1 (P08183; experimental; PMID:8898203); ABCB4, Phosphatidylcholine translocator ABCB4 (P21439; physiological direction left-to-right; experimental; PMID:8898203); ATP8A2, Phospholipid-transporting ATPase IB (Q9NTI2; physiological direction left-to-right; curator inference; PMID:31397519)
- Mus musculus (Mouse): Abcb1b, ATP-dependent translocase ABCB1 (P06795; by similarity); Abcb4, Phosphatidylcholine translocator ABCB4 (P21440; physiological direction left-to-right; by similarity); Abcb1a, ATP-dependent translocase ABCB1 (P21447; experimental; PMID:8898203); Atp8a2, Phospholipid-transporting ATPase IB (P98200; physiological direction left-to-right; by similarity)
- Saccharomyces cerevisiae (strain ATCC 204508 / S288c) (Baker's yeast): YOR1, Oligomycin resistance ATP-dependent permease YOR1 (P53049; physiological direction right-to-left; experimental; PMID:9575223)
- Cricetulus griseus (Chinese hamster) (Cricetulus barabensis griseus): ABCB1, ATP-dependent translocase ABCB1 (P21448; by similarity); ABCB4, Phosphatidylcholine translocator ABCB4 (P23174; physiological direction left-to-right; by similarity)
- Rattus norvegicus (Rat): Abcb1, ATP-dependent translocase ABCB1 (P43245; by similarity); Abcb4, Phosphatidylcholine translocator ABCB4 (Q08201; physiological direction left-to-right; by similarity)

Literature: PMID:16452632, PMID:24706822
